Complex: SLC1A2 homotrimer
Species: Homo sapiens
Database: CORUM
Functions: amino acid transport; amino acid transmembrane transporter activity
Purification: cross-linking study
Reference: PMID 15483603

Subunits (1):
- SLC1A2 (solute carrier family 1 member 2): Excitatory amino acid transporter 2; 3 copies
